Curated chemical-gene interactions, Comparative Toxicogenomics Database
Organism: Cavia porcellus

Effects on cell and tissue processes:
- [Sarin affects sphingolipid metabolic process] which results in decreased abundance of the compound, in Hippocampus (PMID 33253782)

Compound: phytosphingosine (MeSH C012491)
